ADGRF1 (G protein-coupled receptor 110)
Signalling relations curated in SPIKE. Organism: Homo sapiens.

Member of: Adhesion GPCRs (family)